Reaction: H2O + 2-Hydroxy-6-oxo-6-(2-hydroxyphenyl)-hexa-2,4-dienoate <-> 2-Hydroxy-2,4-pentadienoate + Salicylate (SABIO-RK)
Pathways: Degradation of aromatic compounds; Dioxin degradation; Metabolic pathways; Microbial metabolism in diverse environments
KEGG Reaction: R05360